Organism: Burkholderia ambifaria (strain MC40-6)

Member: tRNA-cytidine(32) 2-sulfurtransferase, gene ttcA (BamMC406_2890), UniProt B1YP61, EC 2.8.1.-
  cytidine(32) in tRNA + S-sulfanyl-L-cysteinyl-[cysteine desulfurase] + AH2 + ATP => 2-thiocytidine(32) in tRNA + L-cysteinyl-[cysteine desulfurase] + A + AMP + diphosphate + H(+) [RHEA:57048]
  Cofactors: Mg(2+), [4Fe-4S] cluster
  Location: Cytoplasm
  Function: Catalyzes the ATP-dependent 2-thiolation of cytidine in position 32 of tRNA, to form 2-thiocytidine (s(2)C32). The sulfur atoms are provided by the cysteine/cysteine desulfurase (IscS) system.
  Evidence for the pathway: by sequence model

Pathway: tRNA modification in Burkholderia ambifaria (strain MC40-6).
